Pathway figure: Molecular pathway of CREB-BDNF activation (A higher resolution / colour version of this figure is available in the electronic copy of the article)
Paper: Dietary Flavonoids Interaction with CREB-BDNF Pathway: An  Unconventional Approach for Comprehensive Management of Epilepsy. Pallavi Sharma, et al. Curr Neuropharmacol. 2019 Dec;17(12):1158-1175. PMC7057203, Fig. (3)
Text mining of the figure suggests these Homo sapiens genes: HRAS, KRAS, NRAS, PLCB3, PLCB4, PLCG1, PLCB1, PLCE1, PLCD4, PLCD3, PLCB2, PLCD1, PLCG2, PLCZ1, PIK3CA, PIK3CG, PIK3R3, PIK3R4, PIK3CB, PIK3CD, PIK3R5, PIK3R6, MAPK14, MAPK3, MAPK8, MAPK11, MAPK13, MAPK12, MAPK1, MAPK9, MAPK10, MAK, AKT2, AKT3, AKT1, MAP2K1, MAP2K2, ADCY2, ADCY3, ADCY5, ADCY6, ADCY8, ADCY9, ADCY10, ADCY4, ADCY1, ADCY7, RPS6KA1, RPS6KA3, RPS6KB1, RPS6KB2, RPS6KA5, RPS6KA6, RPS6KA2, RPS6KA4, PRKACG, PRKAR1A, PRKAR2A, PRKAR2B, PRKACA, PRKACB, PRKAR1B, ATF2, CREB5, CREB3, CREB3L3, ATF1, CREB1, CREM, CREB3L2, CREB3L1, CREB3L4, BDNF, FOS

Caption: Molecular pathway of CREB-BDNF activation. Signals due to various stimuli arrive at the cell membrane and activates the corresponding receptors. This results in the activation of downstream signalling cascades and generation of second messengers which activates protein kinase. PKA translocates to the nucleus and causes phosphorylation of CREB, which then binds with the CRE region resulting in the transcription of genes such as BDNF and c-fos. BDNF binds with TrkB receptors and further enhances the phosphorylation of CREB. AC: Adenyl cyclase; AKT: Protein kinase B BDNF: Brain derived neurotrophic factor; CAM: Calmodulin; cAMP: Cyclic adenosine monophosphate; CREB: cAMP response element binding protein; ERK: Extracellular signal regulated kinase; GPCR: G protein coupled receptor; IP3: Inositol 1,4,5-triphosphate; MAPK: Mitogen activated protein kinase; MEK: Mitogen activated protein kinase; MSK: Mitogen and stress activated protein kinase; NMDA: N-methyl d-aspartate receptors; PI3K: Phosphoinositide 3-kinases; PKa: PLC: Phospholipase C; RTK’s: Receptor tyrosine kinase and TrkB: Tropomyosin receptor kinase/ tyrosine receptor kinases ; RSK: 90 kDa Ribosomal S6 kinase. (A higher resolution / colour version of this figure is available in the electronic copy of the article).
